PPP1R3A (protein phosphatase 1 regulatory subunit 3A)
Homo sapiens, PhosphoSitePlus regulatory sites

Protein type: Membrane protein, integral; Protein phosphatase, regulatory subunit
UniProt: Q16821

Modified sites with a known effect (1):
- S65 phosphorylation: SSGTRRVsFADSFGF | function: molecular association, regulation | protein binding: PPP1CA (disrupted) | note: Association transiently lost after insulin treatment. | PMID 10748124
